tropinone reductase I
Rhea reaction RHEA:18357

Enzyme classification: EC 1.1.1.206, tropinone reductase I
Equation: tropine + NADP(+) = tropinone + NADPH + H(+)
Left side:
- tropine [tropinium]: CHEBI:57554; formula C8H16NO, charge 1; SMILES C[NH+]1[C@@H]2CC[C@H]1C[C@@H](O)C2
- NADP(+) [NADP(3−)]: CHEBI:58349; formula C21H25N7O17P3, charge -3; SMILES NC(=O)c1ccc[n+]([C@@H]2O[C@H](COP(=O)([O-])OP(=O)([O-])OC[C@H]3O[C@@H](n4cnc5c(N)ncnc54)[C@H](OP(=O)([O-])[O-])[C@@H]3O)[C@@H](O)[C@H]2O)c1
Right side:
- tropinone [tropiniumone]: CHEBI:57851; formula C8H14NO, charge 1; SMILES C[NH+]1[C@@H]2CC[C@H]1CC(=O)C2
- NADPH [NADPH(4−)]: CHEBI:57783; formula C21H26N7O17P3, charge -4; SMILES NC(=O)C1=CN([C@@H]2O[C@H](COP(=O)([O-])OP(=O)([O-])OC[C@H]3O[C@@H](n4cnc5c(N)ncnc54)[C@H](OP(=O)([O-])[O-])[C@@H]3O)[C@@H](O)[C@H]2O)C=CC1
- H(+) [hydron]: CHEBI:15378; formula H, charge 1; SMILES [H+]
Reaction SMILES (left to right): C[NH+]1[C@@H]2CC[C@H]1C[C@@H](O)C2.NC(=O)C1=CC=C[N+]([C@@H]2O[C@H](COP(=O)([O-])OP(=O)([O-])OC[C@H]3O[C@@H](N4C=NC5=C4N=CN=C5N)[C@H](OP(=O)([O-])[O-])[C@@H]3O)[C@@H](O)[C@H]2O)=C1>>C[NH+]1[C@@H]2CC[C@H]1CC(=O)C2.NC(=O)C1=CN([C@@H]2O[C@H](COP(=O)([O-])OP(=O)([O-])OC[C@H]3O[C@@H](N4C=NC5=C4N=CN=C5N)[C@H](OP(=O)([O-])[O-])[C@@H]3O)[C@@H](O)[C@H]2O)C=CC1.[H+]
Status: approved, chemically balanced.
Gene Ontology function: GO:0050356 tropine dehydrogenase activity
Cross-references: KEGG R02832; MetaCyc TROPINE-DEHYDROGENASE-RXN

Enzymes curated in Swiss-Prot (3 proteins, 3 organisms):
- Cochlearia officinalis (Common scurvygrass): TR, Tropinone reductase (A7DY56; experimental; PMID:18221363)
- Datura stramonium (Jimsonweed) (Common thornapple): TR1, Tropinone reductase 1 (P50162; physiological direction right-to-left; experimental; PMID:8415746)
- Atropa belladonna (Belladonna) (Deadly nightshade): TRI, Tropinone reductase I (J7FVS9; physiological direction right-to-left; by similarity)

Literature: PMID:16426652, PMID:18221363, PMID:8415746
